SAH_riboswitch regulon
Thauera sp. MZ1T, RegPrecise 3

Biological process: Methionine metabolism
Effector: S-adenosylhomocysteine
Regulator family: RF01057
Regulog: SAH_riboswitch - Various betaproteobacteria
Regulator type: RNA regulatory element
Size: 4 genes in 2 operons
Method: comparative genomics reconstruction; positions are relative to the first gene's start codon

Regulated operons:
Operon metH
  Element: CTGCCGAGGAGCGCT... at -149 (score 53.8)
  metH (Tmz1t_0606): 5-methyltetrahydrofolate--homocysteine methyltransferase (EC 2.1.1.13)
Operon ahcY-COG1189-metF
  Element: CGCCCTGCGGCGGGT... at -142 (score 17.2)
  ahcY (Tmz1t_3842): Adenosylhomocysteinase (EC 3.3.1.1)
  COG1189 (Tmz1t_3843): S-adenosyl-L-methionine-dependent RNA binding methyltransferase
  metF (Tmz1t_3844): 5,10-methylenetetrahydrofolate reductase (EC 1.5.1.20)
